MNXR168079: reaction in the MetaNetX namespace

Reaction: 3-oxotetradecanoyl-[ACP] + NADPH = (3R)-hydroxytetradecanoyl-[ACP] + NADP(+)
Not balanced or not checked.

The same reaction in each source database:
- Rhea 41888: 3-oxotetradecanoyl-[ACP] + NADPH + H(+) = (3R)-hydroxytetradecanoyl-[ACP] + NADP(+)
